Reaction class: C1b-C6a:*-O6a:C8y+O1a-C8y+O6a; C4a-C6a:*-O6a:C8y+O4a-C8y+O6a
KEGG reaction class RC03291 (atom-type changes at the reaction centre, the different atoms and the matched atoms)

Substrate-product pairs:
  5-Hydroxymethyl-2-furaldehyde / 2,5-Furandicarboxylate

Reactions:
  5-Hydroxymethyl-2-furaldehyde + 3 Oxygen + 2 H2O <=> 2,5-Furandicarboxylate + 3 Hydrogen peroxide (R10858)

Pathways:
  Furfural degradation (rn00365)
  Microbial metabolism in diverse environments (rn01120)

Orthologs:
  5-(hydroxymethyl)furfural/furfural oxidase [EC:1.1.3.47 1.1.3.-] (K16873)
